A KEGG ortholog group

Functional classification:
KEGG Orthology (KO) > Brite Hierarchies > Protein families: genetic information processing > Ubiquitin system
Enzymes > 2. Transferases > 2.3  Acyltransferases > 2.3.2  Aminoacyltransferases > 2.3.2.27  RING-type E3 ubiquitin transferase
Ubiquitin system > Ubiquitin ligases (E3) > Single Ring-finger type E3 > Other single Ring-finger type E3

Name of this ortholog: E3 ubiquitin-protein ligase DCST1
KEGG ortholog K22375
Symbol: DCST1
EC: 2.3.2.27

Genes in model organisms:
Homo sapiens (human): DCST1
Mus musculus (house mouse): Dcst1
Drosophila melanogaster (fruit fly): snky
Rattus norvegicus (rat): Dcst1
Danio rerio (zebrafish): dcst1

References:
Nair S et al. Global functional profiling of human ubiquitome identifies E3 ubiquitin ligase DCST1 as a novel negative regulator of Type-I interferon signaling. Sci Rep 6:36179 (2016) doi:10.1038/srep36179
